Target: ATG4C
Organism: Homo sapiens
Identifier: Q96DT6
Protein name: Cysteine protease ATG4C

Regulation collected from pathway and interaction resources:
1. NR1I2 (Nuclear receptor subfamily 1 group I member 2) induces transcription of ATG4C [HTRI, HTRIdb, DoRothEA confidence D; PMID 19129222]
2. STAT1 (Signal transducer and activator of transcription 1-alpha/beta) induces transcription of ATG4C [DoRothEA-A, ORegAnno, PAZAR, DoRothEA confidence A; PMID 22951020]
3. hsa-miR-376b-3p targets the mRNA of ATG4C [miRDeathDB, miRTarBase, ncRDeathDB; PMID 22248718, 22902544, 24358205]
4. hsa-miR-376a* targets the mRNA of ATG4C [ncRDeathDB; PMID 24358205]
5. hsa-miR-376a-2-5p targets the mRNA of ATG4C [ncRDeathDB; PMID 24358205]
6. hsa-miR-376a-3p targets the mRNA of ATG4C [miRTarBase, ncRDeathDB; PMID 24358205]

Intercellular roles and location: intracellular